Complex: Ncoa2-Nr3c2 complex
Organism: Mus musculus
Source: CORUM 5.0

Subunits:
1. Ncoa2
2. Nr3c2